MNXR132383: thermolysin

Reaction: compound 0287983 (MNXM164885) + N-benzyloxycarbonylglycine (MNXM4725) = Benzyloxycarbonyl-Gly-Leu-NH2 (MNXM167210) + H2O (WATER)
Not balanced or not checked.
Compounds:
- compound 0287983 (MNXM164885; envipathM:650babc9-9d68-4b73-9332-11972ca26f7b/compound/3e953cc8-6ec3-46cf-bb56-871ea5f3a80f), C6H14N2O, charge 0, SMILES CC(C)CC(N)C(N)=O
- N-benzyloxycarbonylglycine (MNXM4725; chebi:368997), C10H10NO4, charge -1, SMILES O=C([O-])CNC(=O)OCC1=CC=CC=C1
- Benzyloxycarbonyl-Gly-Leu-NH2 (MNXM167210; sabiorkM:29505)
- H2O (WATER; mnx:WATER), H2O, charge 0, SMILES [H]O[H]
EC numbers: 3.4.24.27 (thermolysin)

The same reaction in each source database:
- SABIO-RK 13841: H2O + Benzyloxycarbonyl-Gly-Leu-NH2 = Leucinamide + Benzyloxycarbonyl-Gly
